Organism: Mus musculus
Source: MouseCyc (gene list; steps from MetaCyc)

Reactions in order:
1. methylglyoxal + glutathione => (R)-S-lactoylglutathione (EC 4.4.1.5)
2. (R)-S-lactoylglutathione + H2O => H+ + glutathione + (R)-lactate (EC 3.1.2.6)
3. an electron-transfer quinone + (R)-lactate [in] => an electron-transfer quinol + pyruvate [in] (EC 1.1.5.12; location: inner membrane (sensu Gram-negative Bacteria))

Genes (3): Glo1, Hagh, Ldhd

The pathway described above is: methylglyoxal degradation I

Identifier: PWY-5386
Pathway class: Methylglyoxal Detoxification
Part of: superpathway of methylglyoxal degradation
Linked pathways: pyruvate -> pyruvate decarboxylation to acetyl CoA I; methylglyoxal -> L-threonine degradation III (to methylglyoxal)
Expected taxonomic range: Metazoa; Bacteria
Key reactions: lactoylglutathione lyase; RXN-20917
References: PMID 15987839, 12127981, 10597025, 497162

Summary (from the reference record of this pathway):
General Background

Methylglyoxal is produced in small amounts during glycolysis (via glycerone phosphate), fatty acid metabolism (via acetone), and protein metabolism (via aminoacetone). Methylglyoxal is highly toxic, most likely as a result of its interaction with protein side chains (see [PMID 10597025] for a review). There are several pathways for the detoxification of methylglyoxal, based on different enzymes that are able to convert methylglyoxal to less toxic compounds. These enzymes include glyoxalase enzymes, methylglyoxal reductases, aldose reductases, aldehyde reductases and methylglyoxal dehydrogenases.

About This Pathway

The glyoxalase system is probably the most common pathway that catalyzes the conversion of methylglyoxal to a less toxic product. In this pathway, methylglyoxal is converted to (R)-lactate via the intermediate (R)-S-lactoylglutathione by 2 enzymes:

glyoxalase I isomerizes the hemithioacetal that is formed non-enzymatically from methylglyoxal and glutathione to (R)-S-lactoylglutathione. glyoxalase II hydrolyzes the thioester to (R)-lactate regenerating the glutathione in the process.

The fate of (R)-lactate has been less well characterized. The most likely scenario is its conversion to pyruvate by the action of D-lactate dehydrogenase, a flavoprotein specific to the D-form of lactate [PMID 497162, 12127981].

The pathway is ubiquitous in biological life, taking place in the cytosol of prokaryotes and the mitochondria of eukaryotes [PMID 15987839].
